# Thiamin diphosphate biosynthesis (PW002028)

Organism: Escherichia coli K-12 MG1655
Source: ECMDB

## Proteins
Amidophosphoribosyltransferase (purF, b2312, P0AG16); Hydroxymethylpyrimidine/phosphomethylpyrimidine kinase (thiD, b2103, P76422); Phosphomethylpyrimidine synthase (thiC, b3994, P30136); Phosphoribosylamine--glycine ligase (purD, b4005, P15640); Phosphoribosylformylglycinamidine cyclo-ligase (purM, b2499, P08178); Phosphoribosylformylglycinamidine synthase (purL, b2557, P15254); Phosphoribosylglycinamide formyltransferase (purN, b2500, P08179); Phosphoribosylglycinamide formyltransferase 2 (purT, b1849, P33221); Thiamine-monophosphate kinase (thiL, b0417, P0AGG0); Thiamine-phosphate pyrophosphorylase (thiE, b3993, P30137)

## Metabolites
2-((2R,5Z)-2-Carboxy-4-methylthiazol-5(2H)-ylidene)ethyl phosphate; 2-(Formamido)-N1-(5-phospho-D-ribosyl)acetamidine; 2-Methyl-4-amino-5-hydroxymethylpyrimidine diphosphate; 5'-Deoxyadenosine; 5'-Phosphoribosyl-N-formylglycineamide; 5-Aminoimidazole ribonucleotide; 5-Phosphoribosylamine; ADP; Adenosine triphosphate; CO; Carbon dioxide; Formic acid; Glycine; Hydrogen ion; L-Glutamate; L-Glutamine; L-Methionine; Magnesium; N1-(5-phospho-β-D-ribosyl)glycinamide; NADH; NADPH; Phosphate; Phosphoribosyl pyrophosphate; Potassium; Thiamine monophosphate; Thiamine pyrophosphate; Water; tetrahydropteroyl mono-L-glutamate

## Reactions of these enzymes among the pathway's metabolites
1. 5-Phosphoribosylamine + Glycine + Adenosine triphosphate => N1-(5-phospho-β-D-ribosyl)glycinamide + Phosphate + Adenosine diphosphate + Hydrogen ion + ADP; enzyme: Phosphoribosylamine--glycine ligase (purD)
2. 5-Phosphoribosylamine + Glycine + Adenosine triphosphate => N1-(5-phospho-β-D-ribosyl)glycinamide + Phosphate + Adenosine diphosphate + Hydrogen Ion; enzyme: Phosphoribosylamine--glycine ligase (purD)
3. 2-(Formamido)-N1-(5-phospho-D-ribosyl)acetamidine + Adenosine triphosphate => 5-Aminoimidazole ribonucleotide + Phosphate + Adenosine diphosphate + Hydrogen Ion; enzyme: Phosphoribosylformylglycinamidine cyclo-ligase (purM)
4. Adenosine triphosphate + Thiamine monophosphate => Adenosine diphosphate + Thiamine pyrophosphate; enzyme: Thiamine-monophosphate kinase (thiL)
5. Thiamine monophosphate + Adenosine triphosphate => Thiamine pyrophosphate + Adenosine diphosphate + ADP; enzyme: Thiamine-monophosphate kinase (thiL)